Histone-lysine N-methyltransferase, H3 lysine-36 and H4 lysine-20 specific (gene NSD1, UniProt Q96L73, HMDBP00410, locus 5q35); also called Androgen receptor coactivator 267 kDa protein, Androgen receptor-associated protein of 267 kDa, H3-K36-HMTase, H4-K20-HMTase, Lysine N-methyltransferase 3B, NR-binding SET domain-containing protein, Nuclear receptor-binding SET domain-containing protein 1

Organism: Homo sapiens
EC: 2.1.1.357
Location: Nucleus; Chromosome (Probable)
General function: Involved in histone-lysine N-methyltransferase activity
Specific function: Histone methyltransferase. Preferentially methylates 'Lys-36' of histone H3 and 'Lys-20' of histone H4 (in vitro). Transcriptional intermediary factor capable of both negatively or positively influencing transcription, depending on the cellular context.
Domains: PHD (PF00628), SET (PF00856), PWWP (PF00855)

Reactions:
S-Adenosylmethionine + L-lysine-[histone] = S-Adenosylhomocysteine + N(6)-methyl-L-lysine-[histone] (experimental data)
Protein lysine + S-Adenosylmethionine = Protein N6-methyl-L-lysine + S-Adenosylhomocysteine (experimental data; R03875)
S-Adenosylmethionine + Protein N6-methyl-L-lysine = S-Adenosylhomocysteine + Protein N6,N6-dimethyl-L-lysine (experimental data; R04866)
S-Adenosylmethionine + Protein N6,N6-dimethyl-L-lysine = S-Adenosylhomocysteine + Protein N6,N6,N6-trimethyl-L-lysine (experimental data; R04867)

Pathways:
Lysine degradation (map00310)

Associated metabolites:
S-Adenosylmethionine; S-Adenosylhomocysteine; L-Lysine

Gene Ontology:
Biological process: transcription, DNA-dependent; positive regulation of transcription, DNA-dependent; negative regulation of transcription from RNA polymerase II promoter; gastrulation with mouth forming second
Cellular component: nucleus; chromosome
Component: membrane-bounded organelle; nucleus; intracellular membrane-bounded organelle; organelle
Function: ion binding; histone-lysine n-methyltransferase activity; protein methyltransferase activity; cation binding; metal ion binding; binding; catalytic activity; transition metal ion binding; zinc ion binding; transferase activity; protein binding; transferase activity, transferring one-carbon groups; methyltransferase activity; protein-lysine n-methyltransferase activity
Molecular function: androgen receptor binding; retinoid X receptor binding; ligand-dependent nuclear receptor binding; histone methyltransferase activity (H4-K20 specific); histone methyltransferase activity (H3-K36 specific); thyroid hormone receptor binding; transcription corepressor activity; chromatin binding; metal ion binding; zinc ion binding; estrogen receptor binding

References:
PMID 18669648, PMID 19369195, PMID 19413330, PMID 17487921, PMID 18987736, PMID 11509567, PMID 11733144, PMID 11493482, PMID 11896389, PMID 14997421, PMID 15382262, PMID 12464997, PMID 12807965